talazoparib
Cricetulus griseus, Comparative Toxicogenomics Database, MeSH C586365

Talazoparib results in increased expression of protein:
- TP53BP1 (PMID 29970481)

Effects on cell and tissue processes:
- [talazoparib results in increased cellular response to ionizing radiation] which results in increased cell death, in CHO Cells (PMID 29970481)
- talazoparib promotes the reaction [[8-dibenzothiophen-4-yl-2-morpholin-4-yl-chromen-4-one results in increased cellular response to ionizing radiation] which results in decreased double-strand break repair], in CHO Cells (PMID 29970481)
- talazoparib promotes the reaction [[8-dibenzothiophen-4-yl-2-morpholin-4-yl-chromen-4-one results in increased cellular response to ionizing radiation] which results in increased programmed DNA elimination by chromosome breakage], in CHO Cells (PMID 29970481)
- talazoparib results in increased cellular response to ionizing radiation, in CHO Cells (PMID 29970481)
- [talazoparib results in increased cellular response to ionizing radiation] which results in decreased double-strand break repair, in CHO Cells (PMID 29970481)
- [talazoparib results in increased cellular response to ionizing radiation] which results in decreased double-strand break repair via nonhomologous end joining, in CHO Cells (PMID 29970481)
- [[talazoparib results in increased cellular response to ionizing radiation] which results in decreased double-strand break repair] which results in decreased double-strand break repair via nonhomologous end joining, in CHO Cells (PMID 29970481)
- [talazoparib results in increased cellular response to ionizing radiation] which results in increased expression of H2AX protein, in CHO Cells (PMID 29970481)
- [talazoparib results in increased cellular response to ionizing radiation] which results in increased expression of RAD51 protein, in CHO Cells (PMID 29970481)
- talazoparib inhibits the reaction [Hydrogen Peroxide results in increased protein poly-ADP-ribosylation], in CHO Cells (PMID 29970481)
